microRNA: hsa-miR-518f-3p
Species: Homo sapiens
Database: miRTarBase
Content: experimentally tested microRNA to target interactions; genes are those of the organism named

Weak evidence from HITS-CLIP, PMID 23313552 (1):
PGM2L1

Weak evidence from HITS-CLIP, PMID 27418678 (1):
ZC3H12D

Weak evidence from Microarray, qRT-PCR, PMID 27144577 (5):
PRDX6, RAP1B, SLCO4C1, VAPB, ZNF282

Weak evidence from PAR-CLIP, PMID 20371350 (2):
ZNF281 HOXC8

Weak evidence from PAR-CLIP, PMID 21572407 (2):
RPS6KA3, ARIH1

Weak evidence from PAR-CLIP, PMID 22012620 (1):
- STK4 (serine/threonine kinase 4)

Weak evidence from PAR-CLIP, PMID 23446348 (2):
- RBM8A (RNA binding motif protein 8A)
- TYRO3 (TYRO3 protein tyrosine kinase)

Weak evidence from PAR-CLIP, PMID 23592263 (1):
ACVR1B

Weak evidence from PAR-CLIP, PMID 24398324 (1):
AOPEP
